UDP-D-galactose(2-) (Homo sapiens): relations recorded in Recon X
Pathway Commons derived these pairs by rule from the database's reactions. Any PMIDs belong to those reactions, and may not test the pair.

UDP-D-galactose(2-) is produced from D-galactopyranose 1-phosphate [PMID 10993714]; UDP-D-glucose(2-) [PMID 10993714, 11117433, 12923184]; UTP(4-) [PMID 1427861]; alpha-D-galactose 1-phosphate(2-) [PMID 1427861, 12923184].
UDP-D-galactose(2-) is used to produce Digalactosylceramide [PMID 7930586]; N-acyl-beta-D-galactosylsphingosine [PMID 423891, 9125199]; UDP(3-) [PMID 423891, 1073568, 1903938, 2121736, 3094506, 3144273 and 18 more]; UDP-D-glucose(2-) [PMID 11117433, 12923184]; UTP(4-) [PMID 1427861]; alpha-D-Gal-(1->3)-[alpha-L-Fuc-(1->2)]-beta-D-Gal-(1->4)-beta-D-GlcNAc-(1->3)-beta-D-Gal-(1->4)-beta-D-GlcNAc-(1->3)-beta-D-Gal-(1->4)-beta-D-Glc-(1<->1')-Cer [PMID 2121736, 11421346, 12198488]; alpha-D-GalNAc-(1->3)-[alpha-L-Fuc-(1->2)]-beta-D-Gal-(1->3)-beta-D-GlcNAc-(1->3)-alpha-D-Gal-(1->4)-beta-D-Gal-(1->4)-beta-D-Glc-(1->1')-Cer [PMID 10072769]; alpha-D-Galp-(1->3)-[alpha-L-Fucp-(1->2)]-beta-D-Galp-(1->3)-beta-D-GlcpNAc-(1->3)-beta-D-Galp-(1->4)-beta-D-Glcp-(1->1')-Cer [PMID 2121736, 11421346, 12198488]; alpha-D-galactose 1-phosphate(2-) [PMID 1427861, 12923184]; alpha-N-acetylneuraminosyl-(2->3)-[beta-D-galactosyl-(1->3)-N-acetyl-beta-D-galactosaminyl-(1->4)]-beta-D-galactosyl-(1->4)-beta-D-glucosyl-(1<->1')-N-acylsphingosine; beta-D-Gal-(1->3)-[alpha-Neu5Ac-(2->6)]-D-GalNAc-(1->4)-beta-D-Gal-(1->4)-beta-D-Glc-(1<->1')-Cer; beta-D-Gal-(1->3)-beta-D-GalNAc-(1->4)-[alpha-Neu5Ac-(2->8)-alpha-Neu5Ac-(2->3)]-beta-D-Gal-(1->4)-beta-D-Glc-(1<->1')-Cer; beta-D-Gal-(1->4)-beta-D-GlcNAc-(1->3)-beta-D-Gal-(1->4)-beta-D-GlcNAc-(1->3)-beta-D-Gal-(1->4)-beta-D-GlcNAc-(1->3)-beta-D-Gal-(1->4)-beta-D-Glc-(1<->1')-Cer [PMID 10072769]; beta-D-Galp-(1->3)-beta-D-GalpNAc-(1->3)-alpha-D-Galp-(1->4)-beta-D-Galp-(1->4)-beta-D-Glcp-(1<->1')-Cer; beta-D-galactosyl-(1->3)-N-acetyl-D-galactosaminyl group [PMID 11677243]; beta-D-galactosyl-(1->4)-N-acetyl-beta-D-glucosaminyl-(1->3)-beta-D-galactosyl-(1->4)-beta-D-glucosylceramide [PMID 10072769]; beta-D-galactosyl-(1->4)-beta-D-glucosyl-(1<->1)-N-acylsphingosine [PMID 11172001]; beta-Gal-(1->3)-beta-GalNAc-(1->4)-[alpha-Neu5Ac-(2->8)-alpha-Neu5Ac-(2->8)-alpha-Neu5Ac-(2->3)]-beta-Gal-(1->4)-beta-Glc-(1<->1')-Cer; gibberellin A1(1-); lactose [PMID 11419947]; poly(N-acetyllactosamine) [PMID 10072769].
UDP-D-galactose(2-) reacts with D-glucopyranose [PMID 11419947]; D-glucosyl-N-acylsphingosine [PMID 11172001]; Diphosphate [PMID 1427861]; N(4)-\{N-acetyl-beta-D-glucosaminyl-(1->2)-alpha-D-mannosyl-(1->3)-[N-acetyl-beta-D-glucosaminyl-(1->2)-alpha-D-mannosyl-(1->6)]-beta-D-mannosyl-(1->4)-N-acetyl-beta-D-glucosaminyl-(1->4)-[alpha-L-fucosyl-(1->6)]-N-acetyl-beta-D-glucosaminyl\}-L-asparagine [PMID 9597550]; N-acetyl-beta-D-galactosaminyl-(1->3)-alpha-D-galactosyl-(1->4)-beta-D-galactosyl-(1->4)-beta-D-glucosylceramide; N-acetyl-beta-D-glucosaminyl-(1->3)-beta-D-galactosyl-(1->4)-beta-D-glucosylceramide(d18:1(4E)) [PMID 10072769]; N-acetyl-beta-D-glucosaminyl-1,6-(N-acetyl-beta-D-glucosaminyl-1,3)-N-acetyl-D-galactosaminyl group [PMID 1903938, 3094506, 3144273, 9405390, 9435216, 10747980 and 1 more]; N-acyl-beta-D-galactosylsphingosine [PMID 7930586]; N-acylsphingosine [PMID 423891, 9125199]; Tn antigen [PMID 11677243]; alpha-D-Gal-(1->3)-beta-D-Gal-(1->4)-beta-D-GlcNAc-(1->3)-beta-D-Gal-(1->4)-beta-D-Glc-(1<->1')-Cer [PMID 10072769]; alpha-D-GalNAc-(1->3)-[alpha-L-Fuc-(1->2)]-beta-D-Gal-(1->4)-beta-D-GlcNAc-(1->3)-beta-D-Gal-(1->4)-beta-D-GlcNAc-(1->3)-beta-D-Gal-(1->4)-beta-D-Glc-(1->1')-Cer [PMID 10072769]; alpha-D-glucose 1-phosphate(2-) [PMID 12923184]; alpha-L-Fuc-(1->2)-beta-D-Gal-(1->4)-beta-D-GlcNAc-(1->3)-[alpha-L-Fuc-(1->2)-beta-D-Gal-(1->4)-beta-D-GlcNAc-(1->6)]-beta-D-Gal-(1->4)-beta-D-GlcNAc-(1->3)-beta-D-Gal-(1->4)-beta-D-Glc-(1<->1')-Cer [PMID 2121736, 11421346, 12198488]; alpha-L-Fuc-(1->2)-beta-D-Gal-(1->4)-beta-D-GlcNAc-(1->3)-beta-D-Gal-(1->4)-beta-D-Glc-(1->1')-Cer [PMID 2121736, 11421346, 12198488]; alpha-L-Fuc-(1->2)-beta-D-Gal-(1->4)-beta-D-GlcNAc-(1->3)-beta-D-Gal-(1->4)-beta-D-GlcNAc-(1->3)-beta-D-Gal-(1->4)-beta-D-Glc-(1->1')-Cer [PMID 2121736, 11421346, 12198488]; beta-D-GalNAc-(1->4)-[alpha-Neu5Ac-(2->3)]-beta-D-Gal-(1->4)-beta-D-Glc-(1<->1')-Cer(1-); beta-D-GalNAc-(1->4)-[alpha-Neu5Ac-(2->8)-alpha-Neu5Ac-(2->3)]-beta-D-Gal-(1->4)-beta-D-Glc-(1<->1')-Cer; beta-GalNAc-(1->4)-[alpha-Neu5Ac-(2->8)-alpha-Neu5Ac-(2->8)-alpha-Neu5Ac-(2->3)]-beta-Gal-(1->4)-beta-Glc-(1->1')-Cer; ganciclovir.